Relations between molecules in a Saccharomyces cerevisiae pathway from KEGG (part 4 of 5).
These relations were computed from reaction records, so a cited paper may support only one of the underlying steps.

- (R)-3-Hydroxydodecanoyl-[acp] is used to produce 3-Oxododecanoyl-[acp], trans-Dodec-2-enoyl-[acp].
- (R)-3-Hydroxyhexanoyl-[acp] is used to produce 3-Oxohexanoyl-[acp], trans-Hex-2-enoyl-[acp].
- CMP-2-aminoethylphosphonate is used to produce (2-aminoethyl)phosphonic acid, CMP, CTP.
- pyruvic acid is used to produce acetyl-CoA [PMID 2188967, 10679936, 11752427, 15138885, 15946682, 16049940]; (4-hydroxyphenyl)pyruvic acid, (S)-lactic acid, 2-(1-hydroxyethyl)thiamine diphosphate, 3-Oxopropanoate, 3-hydroxypyruvic acid, 3-methyl-2-oxobutanoic acid, L-alanine, L-cystathionine, L-glutamine, adenosine 5'-monophosphate, ammonia, chorismic acid, dADP, ferricytochrome c, formic acid, glyoxylic acid, nucleoside diphosphate, phosphoenolpyruvic acid, reduced ferredoxin; oxaloacetic acid [PMID 10229653, 12437512].
- Thiosulfate is used to produce L-cysteine, L-homocysteine, acetic acid, sulfurous acid, thioredoxin disulfide.
- 4-methylthio-2-oxobutanoic acid is used to produce 2-oxoglutaric acid, L-methionine.
- alpha-amino acid is used to produce 2-oxobutanoic acid, 5-L-glutamyl amino acid, L-cysteine, ammonia, leukotriene D4.
- (R)-3-Hydroxy-3-methyl-2-oxopentanoate is used to produce C06006, C06007.
- 3-Isopropylmalate is used to produce (2S)-2-isopropyl-3-oxosuccinic acid, 2-isopropylmaleic acid.
- fatty acid is used to produce 1,2-diacyl-sn-glycerol, triglyceride.
- D-Mannose 1-phosphate is used to produce GDP-alpha-D-mannose.
- Oxidized trypanothione is used to produce ROOH, trypanothione.
- Glyceride is used to produce 1,2-diacyl-sn-glycerol.
- 2-acyl-1-alkyl-sn-glycero-3-phosphocholine is used to produce 1-alkyl-sn-glycero-3-phosphocholine, acyl-CoA, monocarboxylic acid anion.
- 2-acetyl-1-alkyl-sn-glycero-3-phosphocholine is used to produce 1-alkyl-sn-glycero-3-phosphocholine, acetic acid.
- but-2-enoyl-CoA is used to produce butyryl-CoA.
- L-2-Aminoadipate is used to produce  5-Adenylyl-2-aminoadipate.
- C03912 is used to produce 1,4-benzoquinone, L-glutamic acid, L-proline.
- 1-(3-sn-phosphatidyl)-sn-glycerol 3-phosphate is used to produce CDP-diacylglycerol, sn-glycerol 3-phosphate.
- sphingosine 1-phosphate is used to produce O-phosphoethanolamine, trans-hexadec-2-enal [PMID 11018465, 18558101].
- gl:G00006 is used to produce GDP-alpha-D-mannose, GDP-mannose, dolichyl phosphate.
- alpha-Man-(1->2)-alpha-Man-(1->2)-alpha-Man-(1->3)-[alpha-Man-(1->2)-alpha-Man-(1->3)-[alpha-Man-(1->2)-alpha-Man-(1->6)]-alpha-Man-(1->6)]-beta-Man-(1->4)-beta-GlcNAc-(1->4)-alpha-GlcNAc(PP-Dol) is used to produce alpha-Man-(1->2)-alpha-Man-(1->2)-alpha-Man-(1->3)-[alpha-Man-(1->6)-[alpha-Man-(1->2)-alpha-Man-(1->3)]-alpha-Man-(1->6)]-beta-Man-(1->4)-beta-GlcNAc-(1->4)-alpha-GlcNAc(PP-Dol), dolichyl D-mannosyl phosphate; dolichyl phosphate [PMID 10359825, 16007612].
- 5-phospho-beta-D-ribosylamine is used to produce N(1)-(5-phospho-D-ribosyl)glycinamide.
- L-cysteinylglycine is used to produce glutathione.
- C05946 is used to produce 2-oxoglutaric acid, C05947, oxaloacetic acid.
- Glucose is used to produce Maltose, N-\{alpha-Glc-(1->2)-alpha-Glc-(1->3)-alpha-Glc-(1->3)-alpha-Man-(1->2)-alpha-Man-(1->2)-alpha-Man-(1->3)-[alpha-Man-(1->2)-alpha-Man-(1->3)-[alpha-Man-(1->2)-alpha-Man-(1->6)]-alpha-Man-(1->6)]-beta-Man-(1->4)-beta-GlcNAc-(1->4)-beta-GlcNAc\}-L-Asn residue, N-\{alpha-Glc-(1->3)-alpha-Glc-(1->3)-alpha-Man-(1->2)-alpha-Man-(1->2)-alpha-Man-(1->3)-[alpha-Man-(1->2)-alpha-Man-(1->3)-[alpha-Man-(1->2)-alpha-Man-(1->6)]-alpha-Man-(1->6)]-beta-Man-(1->4)-beta-GlcNAc-(1->4)-beta-GlcNAc\}-L-Asn residue, N-\{alpha-Glc-(1->3)-alpha-Man-(1->2)-alpha-Man-(1->2)-alpha-Man-(1->3)-[alpha-Man-(1->2)-alpha-Man-(1->3)-[alpha-Man-(1->2)-alpha-Man-(1->6)]-alpha-Man-(1->6)]-beta-Man-(1->4)-beta-GlcNAc-(1->4)-beta-GlcNAc\}-L-Asn residue, dolichyl beta-D-glucosyl phosphate.
- D-glucopyranose 6-phosphate is used to produce 1D-myo-inositol 3-phosphate [PMID 15024000].
- (3,4-dihydroxyphenyl)acetic acid is used to produce 3,4-dihydroxyphenylacetaldehyde.
- (S)-lactic acid is used to produce (S)-malic acid, ferrocytochrome c, pyruvic acid.
- Phosphopantetheine is used to produce 3'-dephospho-CoA, N-[(R)-4-phosphopantothenoyl]-L-cysteine.
- N-(N-formylglycyl)-5-O-phosphono-beta-D-ribofuranosylamine is used to produce 10-formyltetrahydrofolic acid, 2-formamido-N(1)-(5-phospho-D-ribosyl)acetamidine, L-glutamic acid, N(1)-(5-phospho-D-ribosyl)glycinamide.
- decanoyl-[acyl-carrier protein] is used to produce 3-Oxododecanoyl-[acp], holo-[acyl-carrier protein], trans-Dec-2-enoyl-[acp].
- phosphoenolpyruvic acid is used to produce 7-phospho-2-dehydro-3-deoxy-D-arabino-heptonic acid, ATP, ITP, dATP, nucleoside triphosphate, oxaloacetic acid, pyruvic acid.
- Dihydropteroate is used to produce 4-aminobenzoic acid, C01300, C04807, dihydrofolic acid.
- (R)-pantothenic acid is used to produce (R)-4'-phosphopantothenic acid, Pantoate, beta-alanine.
- D-erythrose 4-phosphate is used to produce 7-phospho-2-dehydro-3-deoxy-D-arabino-heptonic acid, D-glyceraldehyde 3-phosphate, Neuberg ester, beta-D-fructofuranose 6-phosphate, sedoheptulose 1,7-bisphosphate, sedoheptulose 7-phosphate.
- 4-methyl-2-oxopentanoic acid is used to produce L-leucine.
- sulfurous acid is used to produce 3'-phospho-5'-adenylyl sulfate, O-acetyl-L-homoserine, O-acetyl-L-serine, Thioredoxin, Thiosulfate, acceptor, hydrogen sulfide, oxidized ferredoxin.
- 2-trans,6-trans,10-trans-geranylgeranyl diphosphate is used to produce 2-trans,6-trans-farnesyl diphosphate, isopentenyl diphosphate.
- 6-phospho-D-gluconic acid is used to produce 6-O-phosphono-D-glucono-1,5-lactone, D-ribulose 5-phosphate.
- Lecithin is used to produce 1,2-diacyl-sn-glycerol, 1-O-acyl-sn-glycero-3-phosphocholine(1+), 2-acyl-sn-glycero-3-phosphocholine(1+), CDP-choline, alpha-linolenic acid, arachidonic acid, choline, phosphatidic acid.
- (5-hydroxyindol-3-yl)acetaldehyde is used to produce hydrogen peroxide; (5-hydroxyindol-3-yl)acetic acid [PMID 8778744, 17010132].
- Episterol is used to produce 5,7,24(28)-Ergostatrienol.
- 4beta-methylzymosterol-4alpha-carboxylic acid is used to produce 14-demethyllanosterol, 3-dehydro-4-methylzymosterol.
- 3-dehydro-4-methylzymosterol is used to produce 4alpha-methylzymosterol, 4beta-methylzymosterol-4alpha-carboxylic acid.
- precorrin-2 is used to produce S-adenosyl-L-methionine, sirohydrochlorin, uroporphyrinogen III.
- 2-hydroxy-3-oxobutyl phosphate is used to produce 6,7-dimethyl-8-(1-D-ribityl)lumazine, D-ribulose 5-phosphate.
- myristoyl-[acyl-carrier protein] is used to produce 3-oxopalmitoyl-[acyl-carrier protein], holo-[acyl-carrier protein], trans-Tetradec-2-enoyl-[acp].
- UDPglucose is used to produce UDP, UDP-D-galactose, alpha-D-glucose 1-phosphate, dolichyl beta-D-glucosyl phosphate.
- 2,5-diamino-6-(5-phosphono)ribitylamino-4(3H)-pyrimidinone is used to produce 5-amino-6-(5-phospho-D-ribitylamino)uracil, C01304, ammonia.
- 1-alkyl-2-acyl-sn-glycerol is used to produce 1-alkyl-2-acyl-sn-glycero-3-phosphoethanolamine, CMP.
- glycan G00008 is used to produce N-\{alpha-Glc-(1->2)-alpha-Glc-(1->3)-alpha-Glc-(1->3)-alpha-Man-(1->2)-alpha-Man-(1->2)-alpha-Man-(1->3)-[alpha-Man-(1->2)-alpha-Man-(1->3)-[alpha-Man-(1->2)-alpha-Man-(1->6)]-alpha-Man-(1->6)]-beta-Man-(1->4)-beta-GlcNAc-(1->4)-beta-GlcNAc\}-L-Asn residue, dolichyl beta-D-glucosyl phosphate, dolichyl diphosphate, glycan G10599.
- glycan G10599 is used to produce dolichyl beta-D-glucosyl phosphate; dolichyl phosphate, glycan G00008 [PMID 9597543].
- gl:G00006 is used to produce GDP-alpha-D-mannose, GDP-mannose; dolichyl phosphate [PMID 12200473, 15840742].
- 6-O-[alpha-D-mannosyl-(1->4)-alpha-D-glucosaminyl]-O-acyl-1-phosphatidyl-1D-myo-inositol is used to produce diglyceride.
- 6-O-\{alpha-D-mannosyl-(1->2)-alpha-D-mannosyl-(1->6)-2-O-[(2-aminoethyl)phosphoryl]-alpha-D-mannosyl-(1->4)-alpha-D-glucosaminyl\}-O-acyl-1-phosphatidyl-1D-myo-inositol is used to produce 6-[6-(2-aminoethylphosphoryl)-alpha-mannosyl-(1->6)-2-(2-aminoethylphosphoryl)-alpha-mannosyl-(1->6)-alpha-2-(2-aminoethylphosphoryl)mannosyl-(1->4)-alpha-glucosaminyl]-O-acyl-1-phosphatidyl-1D-myo-inositol, diglyceride.
- alpha-D-Man-(1->3)-[alpha-D-Man-(1->6)]-beta-D-Man-(1->4)-beta-D-GlcNAc-(1->4)-2-alpha-D-GlcNAc(PP-Dol) is used to produce GDP, GDP-alpha-D-mannose, GDP-mannose, alpha-D-mannosyl-beta-D-mannosyldiacetylchitobiosyldiphosphodolichol.
- homovanillic acid is used to produce (4-hydroxy-3-methoxyphenyl)acetaldehyde.
- lipoyl-AMP is used to produce ATP, Lipoate, Protein N6-(lipoyl)lysine, adenosine 5'-monophosphate.
- palmitoyl-[acyl-carrier protein] is used to produce hexadecanoic acid, holo-[acyl-carrier protein], trans-Hexadec-2-enoyl-[acp].
- Hexanoyl-[acp] is used to produce 3-Oxooctanoyl-[acp], holo-[acyl-carrier protein], trans-Hex-2-enoyl-[acp].
- Holo-Lys2 is used to produce Aminoadip.-S, adenosine 5'-monophosphate.
- N-\{alpha-Glc-(1->3)-alpha-Man-(1->2)-alpha-Man-(1->2)-alpha-Man-(1->3)-[alpha-Man-(1->2)-alpha-Man-(1->3)-[alpha-Man-(1->2)-alpha-Man-(1->6)]-alpha-Man-(1->6)]-beta-Man-(1->4)-beta-GlcNAc-(1->4)-beta-GlcNAc\}-L-Asn residue is used to produce Glucose, N-\{alpha-Glc-(1->3)-alpha-Glc-(1->3)-alpha-Man-(1->2)-alpha-Man-(1->2)-alpha-Man-(1->3)-[alpha-Man-(1->2)-alpha-Man-(1->3)-[alpha-Man-(1->2)-alpha-Man-(1->6)]-alpha-Man-(1->6)]-beta-Man-(1->4)-beta-GlcNAc-(1->4)-beta-GlcNAc\}-L-Asn residue.
- N-\{alpha-Glc-(1->3)-alpha-Glc-(1->3)-alpha-Man-(1->2)-alpha-Man-(1->2)-alpha-Man-(1->3)-[alpha-Man-(1->2)-alpha-Man-(1->3)-[alpha-Man-(1->2)-alpha-Man-(1->6)]-alpha-Man-(1->6)]-beta-Man-(1->4)-beta-GlcNAc-(1->4)-beta-GlcNAc\}-L-Asn residue is used to produce Glucose, N-\{alpha-Glc-(1->2)-alpha-Glc-(1->3)-alpha-Glc-(1->3)-alpha-Man-(1->2)-alpha-Man-(1->2)-alpha-Man-(1->3)-[alpha-Man-(1->2)-alpha-Man-(1->3)-[alpha-Man-(1->2)-alpha-Man-(1->6)]-alpha-Man-(1->6)]-beta-Man-(1->4)-beta-GlcNAc-(1->4)-beta-GlcNAc\}-L-Asn residue, N-\{alpha-Glc-(1->3)-alpha-Man-(1->2)-alpha-Man-(1->2)-alpha-Man-(1->3)-[alpha-Man-(1->2)-alpha-Man-(1->3)-[alpha-Man-(1->2)-alpha-Man-(1->6)]-alpha-Man-(1->6)]-beta-Man-(1->4)-beta-GlcNAc-(1->4)-beta-GlcNAc\}-L-Asn residue.
- N-\{alpha-Glc-(1->2)-alpha-Glc-(1->3)-alpha-Glc-(1->3)-alpha-Man-(1->2)-alpha-Man-(1->2)-alpha-Man-(1->3)-[alpha-Man-(1->2)-alpha-Man-(1->3)-[alpha-Man-(1->2)-alpha-Man-(1->6)]-alpha-Man-(1->6)]-beta-Man-(1->4)-beta-GlcNAc-(1->4)-beta-GlcNAc\}-L-Asn residue is used to produce Glucose, N-\{alpha-Glc-(1->3)-alpha-Glc-(1->3)-alpha-Man-(1->2)-alpha-Man-(1->2)-alpha-Man-(1->3)-[alpha-Man-(1->2)-alpha-Man-(1->3)-[alpha-Man-(1->2)-alpha-Man-(1->6)]-alpha-Man-(1->6)]-beta-Man-(1->4)-beta-GlcNAc-(1->4)-beta-GlcNAc\}-L-Asn residue, glycan G00008.
- alpha-Man-(1->2)-alpha-Man-(1->2)-alpha-Man-(1->3)-[alpha-Man-(1->2)-alpha-Man-(1->3)-alpha-Man-(1->6)]-beta-Man-(1->4)-beta-GlcNAc-(1->4)-alpha-GlcNAc(PP-Dol) is used to produce dolichyl D-mannosyl phosphate; alpha-Man-(1->2)-alpha-Man-(1->2)-alpha-Man-(1->3)-[alpha-Man-(1->6)-[alpha-Man-(1->2)-alpha-Man-(1->3)]-alpha-Man-(1->6)]-beta-Man-(1->4)-beta-GlcNAc-(1->4)-alpha-GlcNAc(PP-Dol), dolichyl phosphate [PMID 11983712].
- alpha-Man-(1->2)-alpha-Man-(1->2)-alpha-Man-(1->3)-[alpha-Man-(1->6)-[alpha-Man-(1->2)-alpha-Man-(1->3)]-alpha-Man-(1->6)]-beta-Man-(1->4)-beta-GlcNAc-(1->4)-alpha-GlcNAc(PP-Dol) is used to produce alpha-Man-(1->2)-alpha-Man-(1->2)-alpha-Man-(1->3)-[alpha-Man-(1->2)-alpha-Man-(1->3)-alpha-Man-(1->6)]-beta-Man-(1->4)-beta-GlcNAc-(1->4)-alpha-GlcNAc(PP-Dol), dolichyl D-mannosyl phosphate; alpha-Man-(1->2)-alpha-Man-(1->2)-alpha-Man-(1->3)-[alpha-Man-(1->2)-alpha-Man-(1->3)-[alpha-Man-(1->2)-alpha-Man-(1->6)]-alpha-Man-(1->6)]-beta-Man-(1->4)-beta-GlcNAc-(1->4)-alpha-GlcNAc(PP-Dol), dolichyl phosphate [PMID 12030331, 15148656, 15945070, 16859551].
- N(4)-\{alpha-D-Manp-(1->2)-alpha-D-Manp-(1->2)-alpha-D-Manp-(1->3)-[alpha-D-Manp-(1->3)-[alpha-D-Manp-(1->2)-alpha-D-Manp-(1->6)]-alpha-D-Manp-(1->6)]-beta-D-Manp-(1->4)-beta-D-GlcpNAc-(1->4)-beta-D-GlcpNAc\}-Asn residue is used to produce GDP, N-\{alpha-Man-(1->3)-[alpha-Man-(1->2)-alpha-Man-(1->6)]-alpha-Man-(1->6)-[alpha-Man-(1->6)-[alpha-Man-(1->2)-alpha-Man-(1->2)]-alpha-Man-(1->3)]-beta-Man-(1->4)-beta-GlcnAc-(1->4)-beta-GlcNAc\}-L-Asn residue.
- C04281 is used to produce C05947, FAD, Hydroxyproline.
- Neuberg ester is used to produce D-Glucosamine phosphate, D-erythrose 4-phosphate, D-xylulose 5-phosphate, L-glutamic acid, beta-D-fructofuranose 1,6-bisphosphate, keto-D-fructose 1,6-bisphosphate.
- C05947 is used to produce C04281, C05946, D-aspartic acid, L-glutamic acid.
- C04302 is used to produce 1-(2-carboxyphenylamino)-1-deoxy-D-ribulose 5-phosphate.
- 1-(5-phospho-beta-D-ribosyl)-ATP is used to produce 1-(5-phospho-beta-D-ribosyl)-5'-AMP.
- 4-acetamidobutanal is used to produce 4-Acetamidobutanoate.
- 5-(N,N-hexamethylene)amiloride is used to produce 3-Oxotetradecanoyl-[acp], trans-Tetradec-2-enoyl-[acp].
- octanoyl-[acyl-carrier protein] is used to produce 3-Oxodecanoyl-[acp], holo-[acyl-carrier protein].
- 2-oxaloglutaric acid is used to produce 2-oxoadipic acid, Homoisocitrate.
- oxalosuccinic acid is used to produce isocitric acid.
- 4alpha-Methylfecosterol is used to produce 4alpha-methyl-5alpha-ergosta-8,14,24(28)-trien-3beta-ol.
- 5,7,24(28)-Ergostatrienol is used to produce Episterol.
- Enzyme N6-(lipoyl)lysine is used to produce [Dihydrolipoyllysine-residue succinyltransferase] S-succinyldihydrolipoyllysine.
- Enzyme N6-(dihydrolipoyl)lysine is used to produce Enzyme N6-(lipoyl)lysine, [Dihydrolipoyllysine-residue succinyltransferase] S-succinyldihydrolipoyllysine, coenzyme A.
- Protein N6-(lipoyl)lysine is used to produce Lipoyl-[acp], apoprotein, lipoyl-AMP.
- Lipoyl-[acp] is used to produce Protein N6-(lipoyl)lysine, holo-[acyl-carrier protein].
- [Dihydrolipoyllysine-residue succinyltransferase] S-succinyldihydrolipoyllysine is used to produce 2-oxoglutaric acid, Enzyme N6-(dihydrolipoyl)lysine, Enzyme N6-(lipoyl)lysine, succinyl-CoA.
- OPC8-CoA is used to produce trans-2-Enoyl-OPC8-CoA.
- OPC4-CoA is used to produce trans-2-Enoyl-OPC4-CoA.
- cis-3-Chloroallyl aldehyde is used to produce cis-3-Chloroacrylic acid, cis-3-chloroprop-2-en-1-ol.
- 4-Fluoromuconolactone is used to produce hydrogen fluoride, maleylacetic acid.
- Cytochrome cL is used to produce Reduced cytochrome cL, acetaldehyde, formaldehyde.
- Reduced cytochrome cL is used to produce Cytochrome cL, ethanol, methanol.
- GDP-mannose is used to produce GDP, N-\{alpha-Man-(1->3)-[alpha-Man-(1->2)-alpha-Man-(1->6)]-alpha-Man-(1->6)-[alpha-Man-(1->6)-[alpha-Man-(1->2)-alpha-Man-(1->2)]-alpha-Man-(1->3)]-beta-Man-(1->4)-beta-GlcnAc-(1->4)-beta-GlcNAc\}-L-Asn residue, alpha-D-Man-(1->3)-[alpha-D-Man-(1->6)]-beta-D-Man-(1->4)-beta-D-GlcNAc-(1->4)-2-alpha-D-GlcNAc(PP-Dol), alpha-D-mannosyl-beta-D-mannosyldiacetylchitobiosyldiphosphodolichol, beta-D-mannosyldiacetylchitobiosyldiphosphodolichol, gl:G00006.
- 2,5-diamino-6-ribosylamino-4(3H)pyrimidinone 5'-triphosphate is used to produce 2,5-diamino-6-(5-triphosphoryl-3,4-trihydroxy-2-oxopentyl)amino-4-oxopyrimidine, formamidopyrimidine nucleoside triphosphate.
- thiamine(1+) diphosphate is used to produce 2-(1-hydroxyethyl)thiamine diphosphate, 2-oxobutanoic acid, Thiamin triphosphate.
- Thiamin triphosphate is used to produce thiamine(1+) diphosphate.
- 2-(1-hydroxyethyl)thiamine diphosphate is used to produce C06006, acetaldehyde, pyruvic acid, thiamine(1+) diphosphate.
- urea-1-carboxylic acid is used to produce ATP, ammonia, hydrogencarbonate, urea.
- ACO2 controls production of citric acid, isocitric acid.
- ADH1 controls production of 3-chloroacrylaldehyde, Cytochrome cL, Reduced cytochrome cL, acetaldehyde, all-trans-retinal, all-trans-retinol, cis-3-Chloroallyl aldehyde, cis-3-chloroprop-2-en-1-ol, ethanol, ferricytochrome c, ferrocytochrome c, trans-3-chloroprop-2-en-1-ol.
- ADH7 controls production of acetaldehyde, ethanol.
- ALG1 controls production of GDP, GDP-alpha-D-mannose, GDP-mannose, N,N'-diacetylchitobiosyldiphosphodolichol; beta-D-mannosyldiacetylchitobiosyldiphosphodolichol [PMID 10704531, 14709599, 14973778, 14973782].
- ALG11 controls production of GDP, GDP-alpha-D-mannose, GDP-mannose, alpha-D-Man-(1->3)-[alpha-D-Man-(1->6)]-beta-D-Man-(1->4)-beta-D-GlcNAc-(1->4)-2-alpha-D-GlcNAc(PP-Dol), gl:G00006; gl:G00006 [PMID 11278778].
- ALG12 controls production of alpha-Man-(1->2)-alpha-Man-(1->2)-alpha-Man-(1->3)-[alpha-Man-(1->2)-alpha-Man-(1->3)-alpha-Man-(1->6)]-beta-Man-(1->4)-beta-GlcNAc-(1->4)-alpha-GlcNAc(PP-Dol), dolichyl D-mannosyl phosphate; alpha-Man-(1->2)-alpha-Man-(1->2)-alpha-Man-(1->3)-[alpha-Man-(1->6)-[alpha-Man-(1->2)-alpha-Man-(1->3)]-alpha-Man-(1->6)]-beta-Man-(1->4)-beta-GlcNAc-(1->4)-alpha-GlcNAc(PP-Dol), dolichyl phosphate [PMID 11983712].
- ALG13 controls production of N,N'-diacetylchitobiosyldiphosphodolichol, N-acetyl-D-glucosaminyldiphosphodolichol, UDP, UDP-N-acetyl-alpha-D-glucosamine.
- ALG14 controls production of N,N'-diacetylchitobiosyldiphosphodolichol, N-acetyl-D-glucosaminyldiphosphodolichol, UDP-N-acetyl-alpha-D-glucosamine; UDP [PMID 16100110].
- ALG2 controls production of GDP, GDP-alpha-D-mannose, GDP-mannose, alpha-D-mannosyl-beta-D-mannosyldiacetylchitobiosyldiphosphodolichol, beta-D-mannosyldiacetylchitobiosyldiphosphodolichol; alpha-D-Man-(1->3)-[alpha-D-Man-(1->6)]-beta-D-Man-(1->4)-beta-D-GlcNAc-(1->4)-2-alpha-D-GlcNAc(PP-Dol) [PMID 16878994, 19282279].
- ALG3 controls production of dolichyl D-mannosyl phosphate, gl:G00006; dolichyl phosphate [PMID 12200473, 15840742].
- ALG5 controls production of UDP, dolichyl beta-D-glucosyl phosphate [PMID 10359825]; Glucose, UDP-D-glucose, UDPglucose, dolichyl phosphate.
- ALG6 controls production of alpha-Man-(1->2)-alpha-Man-(1->2)-alpha-Man-(1->3)-[alpha-Man-(1->2)-alpha-Man-(1->3)-[alpha-Man-(1->2)-alpha-Man-(1->6)]-alpha-Man-(1->6)]-beta-Man-(1->4)-beta-GlcNAc-(1->4)-alpha-GlcNAc(PP-Dol), dolichyl beta-D-glucosyl phosphate; dolichyl phosphate [PMID 10359825, 16007612].
- ALG8 controls production of dolichyl beta-D-glucosyl phosphate; dolichyl phosphate, glycan G10599 [PMID 15235028, 16007612].
- ALG9 controls production of alpha-Man-(1->2)-alpha-Man-(1->2)-alpha-Man-(1->3)-[alpha-Man-(1->6)-[alpha-Man-(1->2)-alpha-Man-(1->3)]-alpha-Man-(1->6)]-beta-Man-(1->4)-beta-GlcNAc-(1->4)-alpha-GlcNAc(PP-Dol), dolichyl D-mannosyl phosphate; alpha-Man-(1->2)-alpha-Man-(1->2)-alpha-Man-(1->3)-[alpha-Man-(1->2)-alpha-Man-(1->3)-[alpha-Man-(1->2)-alpha-Man-(1->6)]-alpha-Man-(1->6)]-beta-Man-(1->4)-beta-GlcNAc-(1->4)-alpha-GlcNAc(PP-Dol), alpha-Man-(1->2)-alpha-Man-(1->2)-alpha-Man-(1->3)-[alpha-Man-(1->2)-alpha-Man-(1->3)-alpha-Man-(1->6)]-beta-Man-(1->4)-beta-GlcNAc-(1->4)-alpha-GlcNAc(PP-Dol), dolichyl phosphate [PMID 12030331, 15148656, 15945070, 16859551].
- ARG1 controls production of (N(omega)-L-arginino)succinic acid, L-aspartic acid, L-citrulline, adenosine 5'-monophosphate.
- ARG2 controls production of L-glutamic acid, N-Acetyl-L-glutamate, acetyl-CoA, coenzyme A.
- BTS1 controls production of 2-trans,6-trans,10-trans-geranylgeranyl diphosphate, isopentenyl diphosphate; 2-trans,6-trans-farnesyl diphosphate [PMID 9741684, 10026212, 16684881].
- LAG1 controls production of N-acylphytosphingosine, coenzyme A.
- IMD3 controls production of 5'-xanthylic acid [PMID 7903306]; IMP [PMID 218932, 12009299, 16359702].
- LEU1 controls production of 2-isopropylmaleic acid, 3-Isopropylmalate, alpha-Isopropylmalate.
- CDS1 controls production of CTP, phosphatidic acid; CDP-diacylglycerol [PMID 3718705, 8380172, 9407135].
- COQ2 controls production of  Nonaprenyl-4-hydroxybenzoate, 4-hydroxybenzoic acid, C05848, all-trans-decaprenyl diphosphate, all-trans-polyprenyl diphosphate.
- COQ3 controls production of 2-Polyprenyl-3-methyl-5-hydroxy-6-methoxy-1,4-benzoquinone, 3,4-dihydroxy-5-polyprenylbenzoate, 3-Polyprenyl-4-hydroxy-5-methoxybenzoate, 3-hexaprenyl-4,5-dihydroxybenzoic acid, 3-hexaprenyl-4-hydroxy-5-methoxybenzoic acid, 5-hydroxy-6-methoxy-3-methyl-2-octaprenyl-1,4-benzoquinone, S-adenosyl-L-methionine, ubiquinone-8, ubiquinones; S-adenosyl-L-homocysteine [PMID 10777520].
- COQ5 controls production of 2-Polyprenyl-3-methyl-6-methoxy-1,4-benzoquinone, 2-Polyprenyl-6-methoxy-1,4-benzoquinone, 2-hexaprenyl-6-methoxy-1,4-benzoquinone, 2-hexaprenyl-6-methoxy-3-methyl-1,4-benzoquinone, S-adenosyl-L-methionine; S-adenosyl-L-homocysteine [PMID 9083049].
- COQ6 controls production of 2-Polyprenyl-6-methoxy-1,4-benzoquinone, 2-Polyprenyl-6-methoxyphenol, 2-hexaprenyl-6-methoxy-1,4-benzoquinone, 2-hexaprenyl-6-methoxyphenol.
- CPA2 controls production of L-glutamic acid, L-glutamine, hydrogencarbonate; carbamoyl phosphate [PMID 4684686, 6249820, 8619816].
- CPT1 controls production of 1,2-diacyl-sn-glycero-3-phosphocholine(1+) [PMID 10191259, 10893425, 12216837, 12221122]; 1,2-diacyl-sn-glycerol, 2-acetyl-1-alkyl-sn-glycero-3-phosphocholine, CDP-choline, Lecithin; CMP [PMID 10191259, 10893425, 12216837, 12221122, 17132865].
- BAT1 controls production of 4-methyl-2-oxopentanoic acid, C00671, L-alanine, L-glutamic acid, L-isoleucine, L-leucine, L-valine, ammonia, hydrogen peroxide, pyruvic acid; 3-methyl-2-oxobutanoic acid [PMID 9165094, 11264579, 12269802, 16141215].
- ERI1 controls production of 6-(N-acetyl-alpha-D-glucosaminyl)-1-phosphatidyl-1D-myo-inositol, UDP.
- FAS1 controls production of (R)-3-Hydroxydodecanoyl-[acp], (R)-3-Hydroxyhexanoyl-[acp], 5-(N,N-hexamethylene)amiloride, Butyryl-[acp], Hexanoyl-[acp], decanoyl-[acyl-carrier protein], hexadecanoic acid, holo-[acyl-carrier protein], myristoyl-[acyl-carrier protein], octanoyl-[acyl-carrier protein], palmitoyl-[acyl-carrier protein], trans-Dec-2-enoyl-[acp], trans-Dodec-2-enoyl-[acp], trans-Hex-2-enoyl-[acp], trans-Hexadec-2-enoyl-[acp], trans-Tetradec-2-enoyl-[acp].
- FBP1 controls production of adenosine 5'-monophosphate, beta-D-fructofuranose 1,6-bisphosphate, beta-D-fructofuranose 6-phosphate, keto-D-fructose 1,6-bisphosphate.
- FMN1 controls production of CDP, CTP, riboflavin; FMN [PMID 12623014].
- GAD1 controls production of 3-sulfino-L-alanine, L-glutamic acid, beta-alanine, gamma-aminobutyric acid, hypotaurine.
- PET112 controls production of Gln-tRNA(Gln), Glu-tRNA(Gln), L-glutamic acid, L-glutamine.
- GSH1 controls production of L-cysteine, L-gamma-glutamyl-L-cysteine, L-glutamic acid.
- GUK1 controls production of ADP, GDP, guanosine 5'-monophosphate.
- IDH2 controls production of isocitric acid; 2-oxoglutaric acid [PMID 14555658, 16737955, 17432878, 20435888].
- IDI1 controls production of prenyl diphosphate [PMID 8806705]; isopentenyl diphosphate.
- PRO1 controls production of L-gamma-glutamyl phosphate, L-glutamic acid.
- CDC21 controls production of dTMP, dihydrofolic acid [PMID 2656695, 11278511]; (6R)-5,10-methylenetetrahydrofolic acid, dUMP.
- MDH1 controls production of oxaloacetic acid [PMID 9792106, 16740313]; (S)-malic acid.
- MNS1 controls production of alpha-D-mannose; N-\{alpha-Man-(1->3)-[alpha-Man-(1->3)-[alpha-Man-(1->6)]-alpha-Man-(1->6)]-beta-Man-(1->4)-beta-GlcNAc-(1->4)-beta-GlcNac\}-L-Asn residue [PMID 10915796]; N(4)-\{alpha-D-Manp-(1->2)-alpha-D-Manp-(1->2)-alpha-D-Manp-(1->3)-[alpha-D-Manp-(1->3)-[alpha-D-Manp-(1->2)-alpha-D-Manp-(1->6)]-alpha-D-Manp-(1->6)]-beta-D-Manp-(1->4)-beta-D-GlcpNAc-(1->4)-beta-D-GlcpNAc\}-Asn residue [PMID 10409699, 15713668, 18003979, 25092655].
- MRI1 controls production of S-methyl-5-thio-D-ribulose 1-phosphate, S-methyl-5-thio-alpha-D-ribose 1-phosphate.
- HEM1 controls production of 5-aminolevulinic acid, coenzyme A [PMID 1939222, 16121195]; glycine, succinyl-CoA.
- OST4 controls production of N-\{alpha-Glc-(1->2)-alpha-Glc-(1->3)-alpha-Glc-(1->3)-alpha-Man-(1->2)-alpha-Man-(1->2)-alpha-Man-(1->3)-[alpha-Man-(1->2)-alpha-Man-(1->3)-[alpha-Man-(1->2)-alpha-Man-(1->6)]-alpha-Man-(1->6)]-beta-Man-(1->4)-beta-GlcNAc-(1->4)-beta-GlcNAc\}-L-Asn residue, dolichyl diphosphate, glycan G00008.
- PCK1 controls production of IDP, ITP, oxaloacetic acid, phosphoenolpyruvic acid.
- PGM1 controls production of alpha-D-glucose 1-phosphate, alpha-D-glucose 6-phosphate.
- PGS1 controls production of 1-(3-sn-phosphatidyl)-sn-glycerol 3-phosphate, CDP-diacylglycerol, CMP, sn-glycerol 3-phosphate.
- PLC1 controls production of 1D-myo-inositol 1,4,5-trisphosphate [PMID 2550068, 2841328, 7612269, 7890667, 9360711, 11022047 and 5 more]; 1,2-diacyl-sn-glycerol [PMID 2550068, 2841328, 7890667, 9360711, 11022047, 11022048 and 3 more]; diglyceride [PMID 7612269, 11048639].
- POT1 controls production of 3-oxodecanoyl-CoA, 3-oxohexanoyl-CoA, 3-oxolauroyl-CoA, 3-oxooctanoyl-CoA, butyryl-CoA, coenzyme A, decanoyl-CoA, hexanoyl-CoA, octanoyl-CoA; acetyl-CoA [PMID 1679347, 8656081, 11734571].
- RNR3 controls production of CDP, Oxidized trypanothione, ROOH, Thioredoxin, dADP, dCDP, dGDP, thioredoxin disulfide, trypanothione.
- EPT1 controls production of CMP, phosphatidylethanolamine [PMID 10191259, 10893425, 12216837, 12221122, 17132865]; 1,2-diacyl-sn-glycerol, 1-(alk-1-enyl)-2-acyl-sn-glycero-3-phosphoethanolamine, 1-alkenyl-2-acylglycerol, 1-alkyl-2-acyl-sn-glycero-3-phosphoethanolamine, CDP-ethanolamine, CMP-2-aminoethylphosphonate, O-phosphoethanolamine, diglyceride.
- NPT1 controls production of 5-O-phosphono-alpha-D-ribofuranosyl diphosphate, nicotinic acid, nicotinic acid D-ribonucleotide.
- TRP1 controls production of 1-(2-carboxyphenylamino)-1-deoxy-D-ribulose 5-phosphate, C04302.
- TRP3 controls production of 1-(2-carboxyphenylamino)-1-deoxy-D-ribulose 5-phosphate, Indoleglycerol phosphate, L-glutamic acid, L-glutamine, ammonia, anthranilic acid, chorismic acid, pyruvic acid.


Pathway: Metabolic pathways